Pathway: GMP biosynthesis
Organism: Pseudomonas fluorescens (strain ATCC BAA-477 / NRRL B-23932 / Pf-5)

Class: Purine metabolism

Sub-pathway: GMP from XMP (L-Gln route)
Step 1 of 1: GMP synthase [glutamine-hydrolyzing], gene guaA (PFL_4939), UniProt Q4K6W4, EC 6.3.5.2
  XMP + L-glutamine + ATP + H2O = GMP + L-glutamate + AMP + diphosphate + 2 H(+) [RHEA:11680]
  Evidence for the pathway: by sequence model
